Nadk2 (MGI:MGI:1915896)
GO-CAM causal activity model. Organism: Mus musculus.

Other statements:
- Nadk2 (located in mitochondrion (part of brain)) [PMID 14651853]
- Nadk2 (located in mitochondrion (part of heart)) [PMID 14651853]
- Nadk2 (located in mitochondrion (part of liver)) [PMID 14651853]
- Nadk2 (located in mitochondrion (part of metanephros)) [PMID 14651853]